Acetyl Coenzyme A
Rattus norvegicus, Comparative Toxicogenomics Database, MeSH D000105

Acetyl Coenzyme A deficiency results in decreased activity of protein:
- Crat (PMID 8075222)

Effects on cell and tissue processes:
- [oxyphylla A affects tricarboxylic acid cycle] which results in increased abundance of Acetyl Coenzyme A, in PC12 Cells (PMID 39233265)
